MNXR206108: reaction in the MetaNetX namespace

Reaction: NADH + Nitrous oxide = N2 + NAD(+) + H2O
Not balanced or not checked.

The same reaction in each source database:
- VMH N2OFO: h + Nicotinamide adenine dinucleotide - reduced + Nitrous oxide => Water + Nicotinamide adenine dinucleotide + Nitrogen
